Fcna: innate immunity interactions
Curated in InnateDB. Organism: Mus musculus.

- Fcna interacts with Fga (physical association). far western blotting, PMID 20375621
- Fcna interacts with Fgb (physical association). far western blotting, PMID 20375621